Atrial size regulated by secondary heart field growth regulation enabled by lamb1a Drer
GO-CAM causal activity model. Organism: Danio rerio.
Gene products: lamb1a

Activities:
1. mechanoreceptor activity, enabled by lamb1a [mutant phenotype: PMID 34568948]
   is causally upstream of or within regulation of secondary heart field cardioblast proliferation [mutant phenotype: PMID 34568948]